Relations of Homo sapiens RAD21L1 in Comparative Toxicogenomics Database, through Pathway Commons

RAD21L1 is affected by 2-palmitoylglycerol [PMID 37199045]; benzo[a]pyrene [PMID 27901495]; propanal [PMID 26079696]; valproic acid [PMID 29154799].